A biochemical reaction

Equation
2,3,5-Trichlorodienelactone + H2O <=> 2,3,5-Trichloromaleylacetate

Compounds
H2O (C00001, H2O)
2,3,5-Trichlorodienelactone (C18242, C6HCl3O4)
2,3,5-Trichloromaleylacetate (C18243, C6H3Cl3O5)

Substrate-product pairs
2,3,5-Trichlorodienelactone / 2,3,5-Trichloromaleylacetate (RC02441)

Pathways
Chlorocyclohexane and chlorobenzene degradation (map00361)
Microbial metabolism in diverse environments (map01120)

The reaction described above: 2,3,5-trichlorodienelactone lactonohydrolase
KEGG reaction R09136

Enzymes
carboxymethylenebutenolidase (EC 3.1.1.45)

Orthologs
carboxymethylenebutenolidase (clcD, K01061): human CMBL; budding yeast YDL086W; Arabidopsis AT2G32520; E. coli ysgA
